Curated chemical-gene interactions, Comparative Toxicogenomics Database
Organism: Sus scrofa

The compound affects the localization of protein:
- ABCA1, SCARB1 (PMID 16530456)

The compound results in increased expression of mRNA:
- ABCA1 (PMID 16530456)

The compound results in increased secretion of protein:
- APOA1 (PMID 16530456)

The compound results in decreased expression of mRNA:
- LIPG (PMID 15953354)

The compound results in decreased expression of protein:
- LIPG (PMID 15953354)

Interactions in context:
- the compound promotes the reaction [APOA1 protein results in increased transport of Cholesterol] (PMID 16530456)
- CYP7A1 protein results in increased metabolism of the compound (PMID 11013305)

Compound: 24-hydroxycholesterol (MeSH C044563)
